Pla2g12a, phospholipase A2, group XIIA (Mus musculus)
=====================================================

Lipid-related gene in the LIPID MAPS Proteome Database (LMP000929). Gene ID 66350. UniProt Q9EPR2.

Synonyms: 2310004B05Rik; GXII; GXII-1; GXII-1-PLA2; Pla2g12; Rossy; mGXII-1
Map Location: 3 H1 3
EC Number: 3.1.1.4
Catalytic Activity: Phosphatidylcholine + H(2)O = 1- acylglycerophosphocholine + a carboxylate. {ECO:0000255 PROSITE- ProRule:PRU10035}.
Cofactor: Name=Ca(2+); Xref=ChEBI:CHEBI:29108; Evidence={ECO:0000250}; Note=Binds 1 Ca(2+) ion per subunit. {ECO:0000250};
Function: PA2 catalyzes the calcium-dependent hydrolysis of the 2- acyl groups in 3-sn-phosphoglycerides. Does not exhibit detectable activity toward sn-2-arachidonoyl- or linoleoyl- phosphatidylcholine or -phosphatidylethanolamine (By similarity). {ECO:0000250}.
Similarity: Belongs to the phospholipase A2 family. {ECO:0000305}.
Subcellular Location: Secreted. Cytoplasm {ECO:0000250}.
KEGG pathways: Fat digestion and absorption; Pancreatic secretion; Ras signaling pathway; Vascular smooth muscle contraction
GO function: calcium ion binding (IEA); phospholipase A2 activity (IDA)
GO process: lipid catabolic process (IC); phospholipid metabolic process (IEA)
GO component: endoplasmic reticulum (IDA); extracellular region (IEA); Golgi apparatus (IDA); intracellular (IDA)
Domains: Phospholipase A2 domain; Phospholipase A2, active site; Phospholipase A2, group XII secretory